Biotransformation rule bt0286: Alkylsulfonic acid derivative -> Aldehyde + Sulfurous acid (EAWAG-BBD)

Aerobic Likelihood: Unlikely
EAWAG-BBD Reaction(s):
- Methanesulfonate (CS([O-])(=O)=O) + O2 + NADH + H+ => Hydrogen Sulfite ([O-]S([O-])=O) + Formaldehyde (C=O) + NAD+ + H2O; catalysed by methanesulfonate monooxygenase (EC 1.14.13.111); reference: Higgins TP, Davey M, Trickett J, Kelly DP, Murrell JC. Microbiology (1996) 142 ( Pt 2): 251-60.